RANGAP1 (Ran GTPase activating protein 1)
Homo sapiens, PhosphoSitePlus regulatory sites

Protein type: GAP; GAP, Ras
UniProt: P46060

Modified sites with a known effect (4):
- S358 phosphorylation: AKVLASLsDDEDEEE | function: molecular association, regulation | protein binding: RAN (induced); RANBP1 (induced) | PMID 16428860
- S504 phosphorylation: LMQKAFNsSSFNSNT | domain RanGAP1_C | function: sumoylation; intracellular localization | note: WT RANGAP1 rescues nuclear import of NF-ATc1, NF-kB, AP-1 in RanGAP1 (KD), required in various nuclear transport pathways | PMID 34110283
- S506 phosphorylation: QKAFNSSsFNSNTFL | domain RanGAP1_C | function: sumoylation; intracellular localization | note: WT RANGAP1 rescues nuclear import of NF-ATc1, NF-kB, AP-1 in RanGAP1 (KD), required in various nuclear transport pathways | PMID 34110283
- K524 sumoylation: LVHMGLLkSEDKVKA | domain RanGAP1_C | function: sumoylation; intracellular localization; protein conformation | note: change in resonances from residues 519 to 534 ; WT RANGAP1 rescues nuclear import of NF-ATc1, NF-kB, AP-1 in RanGAP1 (KD), required in various nuclear transport pathways | PMID 15355965; 34110283
